Sh2b2 (MGI:MGI:1345171)
GO-CAM causal activity model. Organism: Mus musculus.

Annotated activities:
- Sh2b2 acts causally upstream of or within cytokine-mediated signaling pathway (occurs in mast cell) [direct assay: PMID 10872802]
- Sh2b2 acts causally upstream of or within actin cytoskeleton organization (occurs in B cell) [mutant phenotype: PMID 14993264]
- Sh2b2 acts causally upstream of or within antigen receptor-mediated signaling pathway (occurs in B cell) [direct assay: PMID 10872802]
- Sh2b2 acts causally upstream of or within negative regulation of D-glucose import across plasma membrane [sequence alignment: PMID 14578283]
- Sh2b2 acts causally upstream of or within actin cytoskeleton organization [physical interaction: PMID 15946664]
- Sh2b2 acts causally upstream of or within B-1 B cell homeostasis [mutant phenotype: PMID 14993264]
- Sh2b2 acts causally upstream of or within regulation of immune response [mutant phenotype: PMID 14993264]
- Sh2b2 acts causally upstream of or within insulin receptor signaling pathway [direct assay: PMID 10196204]
- Sh2b2 acts causally upstream of or within brown fat cell differentiation (results in acquisition of features of adipocyte) [direct assay: PMID 18492766]
- Sh2b2 acts causally upstream of or within glucose homeostasis [sequence alignment: PMID 14578283]
- Sh2b2 acts causally upstream of or within regulation of metabolic process [mutant phenotype: PMID 14578283]
- Sh2b2 has protein binding; input Syk [physical interaction: PMID 10872802]
- Sh2b2 has protein binding; input Jak2 [physical interaction: PMID 10872802]
- Sh2b2 has protein binding; input Fyn [physical interaction: PMID 10872802]
- Sh2b2 has protein binding; input Insr [physical interaction: PMID 10196204]
- Sh2b2 has protein binding; input Pdlim7 [physical interaction: PMID 15946664]
- Sh2b2 has protein binding; input Jak3 [physical interaction: PMID 10872802]
- Sh2b2 has protein binding; input Kit [physical interaction: PMID 10872802]
- Sh2b2 has transmembrane receptor protein tyrosine kinase adaptor activity [direct assay: PMID 10196204]
Other statements:
- Sh2b2 (located in actin filament (part of B cell)) [direct assay: PMID 14993264]
- Sh2b2 (located in ruffle) [direct assay: PMID 15946664]
- Sh2b2 (located in stress fiber) [direct assay: PMID 15946664]